p53 isoforms regulate premature aging in human cells
p53 isoforms regulate premature aging in human cells. Natalia von Muhlinen, et al. Oncogene. 2018 May;37(18):2379-2393. PMC5954431, F7

(A) Constitutive expression of progerin in HGPS leads to defects in the DNA repair machinery exacerbated by impaired activity of NRF2 pathway and increased oxidative stress among other cellular stresses, which result in accumulation of double strand breaks (DSB), p53 signaling activation, accelerated senescence and increased inflammation. Expression of Δ133p53, otherwise diminished in HGPS fibroblasts approaching proliferation arrest, dominant-negatively inhibits FLp53 leading to a delay of cellular senescence as evidenced by diminished staining of SA-β-galactosidase (SA-β-gal) and reduced expression of pro-inflammatory cytokines (IL-6 and IL-8) and the p53-target genes p21/CDKN1A and mir-34a. Furthermore, Δ133p53 overexpression indirectly increases the expression of the DNA repair factor RAD51 by dominant-negatively inhibiting FLp53 and increasing E2F1 expression levels, leading to a decrease in DNA damage foci. Effects of progerin expression in HGPS are depicted with red arrows, while effects of overexpression of Δ133p53 protein are indicated with green arrows.

Candidate Homo sapiens genes, from OCR of the figure and alias matching: RAD51, CDKN1A, CXCL8, IL6, MIR34A, LMNA, ZMPSTE24, ROBO3, TCEAL1, NSG1, H3P16
